Equation: (2E,6E,10E)-geranylgeranyl diphosphate = allokutznerene + diphosphate
Left side:
- (2E,6E,10E)-geranylgeranyl diphosphate [2-trans,6-trans,10-trans-geranylgeranyl diphosphate(3−)]: CHEBI:58756; formula C20H33O7P2, charge -3; SMILES CC(C)=CCC/C(C)=C/CC/C(C)=C/CC/C(C)=C/COP(=O)([O-])OP(=O)([O-])[O-]
Right side:
- allokutznerene: CHEBI:219780; formula C20H32, charge 0; SMILES CC1=C2C[C@@]3(C)CCC(C)(C)[C@H]3[C@@H]3CC[C@H](C)[C@]23CC1
- diphosphate [diphosphate(3−)]: CHEBI:33019; formula HO7P2, charge -3; SMILES O=P([O-])([O-])OP(=O)([O-])O
Reaction SMILES (left to right): CC(C)=CCC/C(C)=C/CC/C(C)=C/CC/C(C)=C/COP(=O)([O-])OP(=O)([O-])[O-]>>[H][C@@]12CC[C@H](C)[C@@]13CCC(C)=C3C[C@@]1(C)CCC(C)(C)[C@]12[H].O=P([O-])([O-])OP(=O)([O-])O
Status: approved, chemically balanced.

Enzymes curated in Swiss-Prot (1 proteins, 1 organisms):
- Allokutzneria albata (Kibdelosporangium albatum): SAMN04489726_3184 (A0A1G9VRW7; physiological direction left-to-right; experimental; PMID:29758116)

Literature: PMID:29758116

Enzyme classification: EC 4.2.3.224, allokutznerene synthase
Cross-references: MetaCyc RXN-24235
Rhea entry RHEA:78983.
